Reactions and enzymes of one metabolic pathway
1. ADP-L-glycero-beta-D-manno-heptose + alpha-D-Kdo-(2rarr6)-tetra-acylated lipid A (H. pylori) = alpha-Hep-(1rarr5)-tetra-acylated lipid A (H. pylori) + ADP + H+
   enzyme:  (EC 2.4.99)
   note: natural substrates, generic
   ids: MetaCyc RXN2DNV-13
2. ADP-L-glycero-beta-D-manno-heptose + alpha-Hep-(1rarr5)-tetra-acylated lipid A (H. pylori) = alpha-Hep-(1rarr3)-alpha-Hep-(1rarr5)-tetra-acylated lipid A (H. pylori) + ADP + H+
   enzyme:  (EC 2.4.99)
   note: natural substrates, generic
   ids: MetaCyc RXN2DNV-14
3. alpha-Hep-(1rarr3)-alpha-Hep-(1rarr5)-tetra-acylated lipid A (H. pylori) + ADP-D-glycero-beta-D-manno-heptose = alpha-D,D-Hep-(1rarr2)-alpha-L,D-Hep-(1rarr3)-alpha-L,D-Hep-(1rarr5)-tetra-acylated lipid A (H. pylori) + ADP + H+
   enzyme:  (EC 2.4.99)
   note: natural substrates, generic
   ids: MetaCyc RXN2DNV-15
4. UDP-alpha-D-galactose + alpha-D,D-Hep-(1rarr2)-alpha-L,D-Hep-(1rarr3)-alpha-L,D-Hep-(1rarr5)-tetra-acylated lipid A (H. pylori) = beta-D-Gal-(1rarr7)-alpha-D,D-Hep-(1rarr2)-alpha-L,D-Hep-(1rarr3)-alpha-L,D-Hep-(1rarr5)-tetra-acylated lipid A (H. pylori) + UDP + H+
   enzyme:  (EC 2.4.1)
   note: natural substrates, generic
   ids: MetaCyc RXN2DNV-16
5. UDP-alpha-D-glucose + beta-D-Gal-(1rarr7)-alpha-D,D-Hep-(1rarr2)-alpha-L,D-Hep-(1rarr3)-alpha-L,D-Hep-(1rarr5)-tetra-acylated lipid A (H. pylori) = H. pylori core oligosaccharide-lipid A + UDP + H+
   enzyme:  (EC 2.4.1)
   note: natural substrates, generic, polymer
   ids: MetaCyc RXN2DNV-17
Gene names in square brackets are Swiss-Prot proteins with that EC number.

Pathway: lipid A-core biosynthesis (H. pylori) (MetaCyc pathway; reactions matched in BKMS-react)